Organism: Rhizobium leguminosarum

Member: Cytochrome c oxidase subunit 1, gene ctaD, UniProt Q08855, EC 7.1.1.9
  4 Fe(II)-[cytochrome c] + O2 + 8 H(+)(in) = 4 Fe(III)-[cytochrome c] + 2 H2O + 4 H(+)(out) [RHEA:11436]
  Location: Cell membrane; Multi-pass membrane protein
  Function: Cytochrome c oxidase is the component of the respiratory chain that catalyzes the reduction of oxygen to water. Subunits 1-3 form the functional core of the enzyme complex. CO I is the catalytic subunit of the enzyme. Electrons originating in cytochrome c are transferred via the copper A center of subunit 2 and heme A of subunit 1 to the bimetallic center formed by heme A3 and copper B.

Pathway: oxidative phosphorylation (energy metabolism) in Rhizobium leguminosarum.
